Isobutyryl-CoA (cpd00481) in ModelSEED biochemistry

formula C25H38N7O17P3S, charge -4, mass 834.0; SMILES CC(C)C(=O)SCCNC(=O)CCNC(=O)[C@H](O)C(C)(C)COP(=O)([O-])OP(=O)([O-])OC[C@H]1O[C@@H](n2cnc3c(N)ncnc32)[C@H](O)[C@@H]1OP(=O)([O-])[O-]; InChIKey AEWHYWSPVRZHCT-NDZSKPAWSA-J

Synonyms: 2-Methylpropanoyl-CoA; 2-Methylpropionyl-CoA; 2-methylpropanoyl-CoA; 2-methylpropanoyl-CoA(4-); 2-methylpropionyl-CoA; 2-methylpropionyl-CoA(4-); 3'-phosphonatoadenosine 5'-{3-[(3R)-3-hydroxy-2,2-dimethyl-4-{[3-({2-[(2-methylpropanoyl)sulfanyl]ethyl}amino)-3-oxopropyl]amino}-4-oxobutyl]diphosphate}; S-(2-methylpropanoyl)-CoA

KEGG C00630; MetaCyc ISOBUTYRYL-COA; ChEBI 57338; BiGG ibcoa

Formed in:
- NAD + CoA + 3-Methyl-2-oxobutanoate <=> NADH + CO2 + Isobutyryl-CoA (rxn00899, EC 1.2.1.25)
- FADH2 + Methacrylyl-CoA => FAD + Isobutyryl-CoA (rxn01924, EC 1.3.8.-)
- CoA + 3-Methyl-2-oxobutanoate + 2 ferredoxin (oxidized) 2[4Fe-4S] <=> CO2 + H+ + Isobutyryl-CoA + 2 ferredoxin (reduced) 2[4Fe-4S] (rxn10618)
- CoA + 3-Methyl-2-oxobutanoate + 2 Oxidizedferredoxin <=> CO2 + H+ + Isobutyryl-CoA + 2 Reducedferredoxin (rxn13962, EC 1.2.7.7)
- 8-Methyl-6-nonenoic acid => 3 Malonyl-CoA + Isobutyryl-CoA (rxn15957)
- CoA + 3-Methyl-2-oxobutanoate + Oxidized-ferredoxins <=> CO2 + H+ + Isobutyryl-CoA + Reduced-ferredoxins (rxn17212, EC 1.2.7.7)
- CoA + BCAA-dehydrogenase-2MP-DH-lipoyl <=> Isobutyryl-CoA + BCAA-dehydrogenase-DH-lipoyl (rxn17464, EC 2.3.1.168)
- H2O + 3 CoA + delta2,5-3,4,4-trimethylpimelyl-CoA <=> 3 Acetyl-CoA + H+ + Isobutyryl-CoA (rxn23344)
- NAD + CoA + isobutanal <=> NADH + H+ + Isobutyryl-CoA (rxn42231, EC 1.2.1.10)
- ATP + CoA + Isobutyrate <=> PPi + AMP + Isobutyryl-CoA (rxn43693)
- CoA + 3-Methyl-2-oxobutanoate + 2 Oxidized-ferredoxins <=> CO2 + H+ + Isobutyryl-CoA + 2 Reduced-ferredoxins (rxn43888)
- H2O + 3 CoA + H+ + Acceptor + delta2,5-3,4,4-trimethylpimelyl-CoA <=> 3 Acetyl-CoA + Isobutyryl-CoA + Donor-H2 (rxn46544)
- CoA + 3-Methyl-2-oxobutanoate + 2 oxidized [2Fe-2S]-[ferredoxin] <=> CO2 + H+ + Isobutyryl-CoA + 2 reduced [2Fe-2S]-[ferredoxin] (rxn48704)
Consumed in:
- Isobutyryl-CoA <=> Butyryl-CoA (rxn00877, EC 5.4.99.13)
- O2 + 2 Isobutyryl-CoA => 2 H2O + 2 Methacrylyl-CoA (rxn01923, EC 1.3.99.2)
- Dihydrolipoamide + Isobutyryl-CoA <=> CoA + S-(2-Methylpropionyl)-dihydrolipoamide (rxn01925, EC 2.3.1.168)
- 7 Malonyl-CoA + Isobutyryl-CoA + 5 Methylmalonyl-CoA <=> 13 CoA + 12 CO2 + 6,8a-Seco-6,8a-deoxy-5-oxoavermectin ''2b'' aglycone (rxn04343)
- 7 Malonyl-CoA + Isobutyryl-CoA + 5 Methylmalonyl-CoA <=> 13 CoA + 12 CO2 + 6,8a-Seco-6,8a-deoxy-5-oxoavermectin ''1b'' aglycone (rxn04344)
- 10 NADPH + 14 H+ + 5 Malonyl-CoA + Isobutyryl-CoA <=> 4 H2O + 10 NADP + 6 CoA + 5 CO2 + fa1 (rxn05274)
- 12 NADPH + 17 H+ + 6 Malonyl-CoA + Isobutyryl-CoA <=> 5 H2O + 12 NADP + 7 CoA + 6 CO2 + fa6 (rxn05280)
- Isobutyryl-CoA + ACP <=> CoA + H+ + isobutyryl-ACP (rxn05408, EC 2.3.1.0)
- Isobutyryl-CoA <=> Branched chain fatty acid (rxn06211)
- 11 NADPH + 16 H+ + 6 Malonyl-CoA + Isobutyryl-CoA <=> 5 H2O + 11 NADP + 7 CoA + 6 CO2 + Fatty acid (Iso-C16:1) (rxn10034)
- 2 NADPH + 3 H+ + Isobutyryl-CoA + Malonyl-acyl-carrierprotein- <=> H2O + 2 NADP + CoA + CO2 + Iso-C6:0 ACP (rxn13676, EC 2.3.1.41)
- Isobutyryl-CoA + A <=> Methacrylyl-CoA + AH2 (rxn14277, EC 1.3.8.1, 1.3.99.-)
- 9 NADPH + 21 H+ + 7 Malonyl-CoA + Isobutyryl-CoA + 5 Methylmalonyl-CoA => 5 H2O + 9 NADP + 13 CoA + 12 CO2 + 6,8a-Seco-6,8a-deoxy-5-oxoavermectin ''2b'' aglycone (rxn15626)
- 9 NADPH + 21 H+ + 7 Malonyl-CoA + Isobutyryl-CoA + 5 L-methylmalonyl-CoA => 5 H2O + 9 NADP + 13 CoA + 12 CO2 + 6,8a-Seco-6,8a-deoxy-5-oxoavermectin ''2b'' aglycone (rxn15627)
- 9 NADPH + 21 H+ + 7 Malonyl-CoA + Isobutyryl-CoA + 5 Methylmalonyl-CoA => 6 H2O + 9 NADP + 13 CoA + 12 CO2 + 6,8a-Seco-6,8a-deoxy-5-oxoavermectin ''1b'' aglycone (rxn15628)
- 9 NADPH + 21 H+ + 7 Malonyl-CoA + Isobutyryl-CoA + 5 L-methylmalonyl-CoA => 6 H2O + 9 NADP + 13 CoA + 12 CO2 + 6,8a-Seco-6,8a-deoxy-5-oxoavermectin ''1b'' aglycone (rxn15629)
- Isobutyryl-CoA + N-Demethyl-desepoxymaytansinol <=> CoA + N-Demethyl-desepoxyansamitocin P-3 (rxn16695)
- 3 H+ + 3 Malonyl-CoA + Isobutyryl-CoA => 4 CoA + 3 CO2 + Phlorisobutyrophenone (rxn24454, EC 2.3.1.156)
- 3 H2O + H+ + Isobutyryl-CoA + 2 Malonyl-acyl-carrierprotein- <=> 4 O2 + CoA + 2 ACP + 8-Methyl-6-nonenoic acid (rxn25238)
- Isobutyryl-CoA + Enzyme N6-(dihydrolipoyl)lysine <=> CoA + [Dihydrolipoyllysine-residue (2-methylpropanoyl)transferase] S-(2-methylpropanoyl)dihydrolipoyllysine (rxn39350)
- 9 NADPH + 8 H+ + Isobutyryl-CoA + 2 Malonyl-acyl-carrierprotein- <=> 5 H2O + 9 NADP + CoA + 2 ACP + 8-Methyl-6-nonenoic acid (rxn41088)
- Isobutyryl-CoA + (R)-N(6)-dihydrolipoyl-L-lysyl-[protein] <=> CoA + (R)-N(6)-(S(8)-2-methylpropanoyldihydrolipoyl)-L-lysyl-[protein] (rxn49233)
- Isobutyryl-CoA + Sulfur-Acceptors <=> 2 H+ + Methacrylyl-CoA + Donor-H2 (rxn49993)
- H2O + Isobutyryl-CoA => CoA + H+ + Isobutyrate (rxn51250)
- Isobutyryl-CoA + Malonyl-acyl-carrierprotein- <=> CoA + CO2 + H+ + 4-methyl-3-oxo-pentanoyl-ACP (rxn51518)
- H+ + Isobutyryl-CoA + oxidized [electron-transfer flavoprotein] <=> Methacrylyl-CoA + Reduced electron-transferring flavoprotein (rxn51865)
- Carnitine + Isobutyryl-CoA <=> CoA + O-isobutanoyl-(R)-carnitine (rxn51998)
- Isobutyryl-CoA + ETF-Oxidized <=> Methacrylyl-CoA + ETF-Reduced (rxn57265)
- H+ + Isobutyryl-CoA + Malonyl-acyl-carrierprotein- <=> CoA + CO2 + a 4-methyl-3-oxopentanoyl-[acp] (rxn57575)
- Isobutyryl-CoA + sucrose-3-lauroyl-4-isovalerate <=> CoA + sucrose 3-lauroyl-4-isovaleroyl-3'-isobutyrate (rxn58534)
- Isobutyryl-CoA + sucrose-2-(2-methyl)butyryl-4-(2-methyl)butyryl-3-(5-methyl)hexanoate <=> CoA + sucrose-2-(2-methyl)butyryl-4-(2-methyl)butyryl-3-(4-methyl)hexanoyl-6-isobutyrate (rxn58591)
- Isobutyryl-CoA + sucrose-2-(2-methyl)butyryl-4-(2-methyl)butyryl-3-(4-methyl)pentanoate <=> CoA + sucrose-2-(2-methyl)butyryl-4-(2-methyl)butyryl-3-(4-methyl)pentanoyl-6-isobutyrate (rxn58953)
- Isobutyryl-CoA + sucrose mono-4-isovalerate <=> CoA + sucrose-2-isobutyryl-4-isovalerate (rxn58960)
- Isobutyryl-CoA + urauchimycin B <=> CoA + antimycin A7a (rxn59270)
- Sucrose + Isobutyryl-CoA <=> CoA + sucrose mono-4-isobutanoate (rxn59606)
- Isobutyryl-CoA + sucrose mono-4-isovalerate <=> CoA + sucrose-3-isobutanoyl-4-isovalerate (rxn60052)
- Isobutyryl-CoA + sucrose-2-(2-methyl)butyryl-4-(2-methyl)butyryl-3-(6-methyl)heptanoate <=> CoA + sucrose-2-(2-methyl)butyryl-4-(2-methyl)butyryl-3-(6-methyl)heptanoyl-6-isobutyrate (rxn60531)